A biochemical reaction

## Equation
2 alpha,alpha'-Trehalose 6-mycolate <=> alpha,alpha-Trehalose + alpha,alpha'-Trehalose 6,6'-bismycolate

## Compounds
alpha,alpha-Trehalose (C01083, C12H22O11)
alpha,alpha'-Trehalose 6-mycolate (C04218, C44H82O13)
alpha,alpha'-Trehalose 6,6'-bismycolate (C04465, C76H142O15)

## Substrate-product pairs
alpha,alpha-Trehalose / alpha,alpha'-Trehalose 6-mycolate (RC00041)
alpha,alpha'-Trehalose 6-mycolate / alpha,alpha'-Trehalose 6,6'-bismycolate (RC00041)

The reaction described above: alpha,alpha'-trehalose-6-mycolate:alpha,alpha'-trehalose-6-mycolate 6'-mycolyltransferase
KEGG reaction R07248

## Enzymes
trehalose O-mycolyltransferase (EC 2.3.1.122)

## Cross-references
RHEA: 23475
